Ion in Plasmodium falciparum
Subsystem of Plata2010_P_falciparum_iTH366 (BioModels MODEL1007060000), a genome-scale metabolic model of Plasmodium falciparum. It holds 1 reaction.

1. ferroxidase, EC 1.16.3.1
   4 Fe2_Fe + 4 H_H + O2_O2 → 4 Fe3_Fe + 2 H2O_H2O  (cytosol)